Caption: Possible roles of HLA-B*27 in the pathogenesis of AS. After transport into the ER by the transporter associated with antigen processing (TAP), peptides are assembled onto nascent MHC class I molecules by the peptide loading complex (PLC), comprising TAP, tapasin (Tpn) calreticulin (CRT) and ERp57, and further trimmed by ERAP. The presence of certain ERAP haplotypes results in a significantly decreased number of peptides optimal for HLA-B*27, leading to accumulation of misfolded proteins in the ER or expression of sub-optimally or neoantigen-loaded HLA-B*27 on the cell surface. Neoantigen loaded HLA-B*27 on the cell surface could induce activation of CD8+ T cells. Protein misfolding in the ER can cause ER stress and activation of the unfolded protein response (UPR) to induce IL-23 secretion. IL-23 further activates the IL-23/IL-17 axis. On the other hand, free heavy chains or disulfide bond-linked homodimers of HLA-B*27 can be formed and expressed on the cell surface during HLA-B*27 recycling via the endocytic pathway. Engagement of these aberrant species by KIR3DL2 on the surface of Th17 cells is known to enhance their survival, proliferation, and IL-17 expression. IL-17 can promote the release of proinflammatory cytokines to establish inflammation.
Paper: Spondyloarthritis and the Human Leukocyte Antigen (HLA)-B*27 Connection. Chengappa G. Kavadichanda, et al. Front Immunol. 2021;12:601518. PMC7982681, Figure 2
Pathway figure: Possible roles of HLA-B*27 in the pathogenesis of AS
